Colorectal Carcinoma
Organism: Homo sapiens
SIGNOR pathway: SIGNOR-CRC

Colorectal Carcinoma (CRC) is an important contributor to cancer mortality and morbidity. Tow types of CRC can be distinguished: those characterized by microsatellite instability and those that are microsatellite stable but chromosomally unstable. Over the past decades, molecular genetic studies have revealed some critical mutations underlying the pathogenesis of the sporadic and inherited forms of CRC. A relatively limited number of oncogenes and tumor-suppressor genes—most prominently the APC, KRAS, and p53 genes—are mutated in a sizeable fraction of CRCs. The mutations act to dysregulate conserved signaling pathways (MAPK, PI3K, WNT and p53 pathways) that exert effects on critical cell phenotypes, including proliferation and survival

Causal relations, from stimulus to outcome:
- TGFB1 (Transforming growth factor beta-1 proprotein) [extracellular] up-regulates the activity of TGFB1 [extracellular] by binding.
  Evidence (PMID 16885528; Homo sapiens): The active form of TGF-beta is a dimer stabilized by hydrophobic interactions and usually further strengthened by an intersubunit disulfide bridge.
- TGFB1 [extracellular] up-regulates TGFBR1 [receptor] by binding.
  Evidence (PMID 26194464; Homo sapiens): TGF-b ligands bind to TGF-b type II receptor (TbRII), which transphosphorylates and activates TGF-b type I receptor (TbRI).
- TGFB1 [extracellular] up-regulates the activity of TGFBR1 [receptor] by binding.
  Evidence (PMID 22326956; Homo sapiens): In Tgfbr2fl/fl control MEPM cells, radioactive TGF-β2 ligands (12.5 kDa) bind to TβRI (53 kDa), TβRII (70 kDa), and TβRIII (100–200 kDa, highly glycosylated molecule) and form the ligand-receptor complexes of TβRI::TGF-β2 (65.5 kDa), TβRII::TGF-β2 (82.5 kDa), and TβRIII::TGF-β2 (112.5–212.5 kDa)
  Evidence (PMID 22703233; Homo sapiens): TGFbeta signals are transmitted via a cell surface receptor complex consisting of the TGFbeta type I receptor (TbetaRI) and TGFbeta type II receptor (TbetaRII). To initiate signal transduction, TGFbeta binds to TbetaRII, which in turn recruits TbetaRI, leading to the formation of a tetrameric receptor complex.
  Evidence (PMID 22326956; Homo sapiens): TGF-beta signaling mediates a wide range of biological activities in development and disease. TGF-beta ligands signal through heterodimeric type I and type II receptors (TGF-beta receptor type I [TbetaRI, also known as ALK5 and TGFBR1] and TbetaRII) that are members of the serine/threonine kinase family.
- IGF2 (Insulin-like growth factor 2) [extracellular] up-regulates the activity of IGF1R [receptor] by binding.
  Evidence (PMID 22810696; Homo sapiens): These results strongly suggest that the IGF2–IGF1R–IRS2 axis signals to PI3K in CRC and imply that therapeutic targeting of the pathway could act to block PI3K activity in this subset of patients.
- WNT1 (Proto-oncogene Wnt-1) [extracellular] up-regulates the activity of LRP5 [receptor] by binding.
  Evidence (PMID 15578921; Homo sapiens): Wnt proteins bind to the frizzled receptors and lrp5/6 co-receptors, and through stabilizing the critical mediator betBeta-catenin, initiate a complex signaling cascade that plays an important role in regulating cell proliferation and differentiation.
  Evidence (PMID 21078818; Homo sapiens, HEK-293 cell): Ligands such as wnt1, wnt3a, and wnt8 couple the seventransmembrane domain receptor frizzled (fzd) and the single-membrane-spanning low-density receptor-related protein 5/6 (lrp5/6) to activate wnt?Beta-catenin signaling.
- DNA_damage (stimulus) [extracellular] up-regulates the activity of ATM (indirect).
  Evidence (PMID 12556884; Homo sapiens, HEK-293 cell): Cellular irradiation induces rapid intermolecular autophosphorylation of serine 1981 that causes dimer dissociation and initiates cellular ATM kinase activity. Most ATM molecules in the cell are rapidly phosphorylated on this site after doses of radiation as low as 0.5 Gy, and binding of a phosphospecific antibody is detectable after the introduction of only a few DNA double-strand breaks in the cell. Activation of the ATM kinase seems to be an initiating event in cellular responses to irradiation.
- DNA_damage (stimulus) [extracellular] up-regulates ATM (indirect).
  Evidence (PMID 21034966; Homo sapiens): the ATM-Chk2 and ATR-Chk1 pathways, which are activated by DNA double-strand breaks (DSBs) and single-stranded DNA respectively.
- ERBB2 (Receptor tyrosine-protein kinase erbB-2) [receptor] up-regulates the activity of ERBB2 [receptor] by phosphorylation at Tyr1222 (PAFDNLYyWDQDPPE), Tyr1139 (TCSPQPEyVNQPDVR), Tyr1248 (PTAENPEyLGLDVPV), Tyr1023 (DLVDAEEyLVPQQGF).
  Evidence (PMID 1706616; in vitro): Y1023 and Y1248, Y1139 and Y1222 also serve as autophosphorylation sites of HER2.
- ERBB2 [receptor] down-regulates ERBB2 [receptor] by phosphorylation at Tyr1112 (DPSPLQRySEDPTVP).
  Evidence (PMID 1706616; Homo sapiens, breast): However, each of these peptides contains tyrosines that correspond to major autophosphorylation sites of the epidermal growth factor receptor, suggesting that, in addition to y1023 and y1248, y1139 and y1222 also serve as autophosphorylation sites of her2.
- ERBB2 [receptor] up-regulates ERBB2 [receptor] by phosphorylation at Tyr1196 (GAVENPEyLTPQGGA), Tyr1221 (SPAFDNLyYWDQDPP), Tyr1222 (PAFDNLYyWDQDPPE), Tyr1248 (PTAENPEyLGLDVPV).
  Evidence (PMID 15156151; Homo sapiens, breast cancer cell): Stimulation of these molecules, however, failed to induce efficient cell migration in the absence of neu/erbb2 phosphorylation at tyr 1201 or tyr 1227
  Evidence (PMID 1706616; Homo sapiens, breast): However, each of these peptides contains tyrosines that correspond to major autophosphorylation sites of the epidermal growth factor receptor, suggesting that, in addition to y1023 and y1248, y1139 and y1222 also serve as autophosphorylation sites of her2.
- ERBB2 [receptor] up-regulates GRB2 by relocalization.
  Evidence (PMID 14967450; Homo sapiens): All erbb ligands and receptors couple to activation of the ras-mapk pathway, either directly through sh2 domain-mediated recruitment of grb-2 or indirectly through ptb domain-mediated binding of the shc adaptor
- PTEN (Phosphatidylinositol 3,4,5-trisphosphate 3-phosphatase and dual-specificity protein phosphatase PTEN) up-regulates the activity of PTEN by dephosphorylation at Thr382 (DHYRYSDtTDSDPEN), Thr383 (HYRYSDTtDSDPENE), Ser380 (EPDHYRYsDTTDSDP).
  Evidence (PMID 22413754; Homo sapiens): Overall, our results suggest that PTEN autodephosphorylation may be a critical event in this process; thus a major protein substrate for PTEN may be PTEN itself. Various studies have demonstrated that PTEN is itself a phosphoprotein, and that the major sites of phosphorylation are found in an acidic stretch (DHYRYSDTTDSDPENE) near the C-terminus [1]. This prompted us to consider whether PTEN may autodephosphorylate these sites
- PTEN down-regulates the activity of PIK3CA (indirect).
  Evidence (PMID 18794881; Homo sapiens): The pten tumour suppressor is a lipid and protein phosphatase that inhibits phosphoinositide 3-kinase (pi3k)-dependent by dephosphorylating phosphatidylinositol 3,4,5-trisphosphate (ptdinsp(3)).
- LRP5 (Low-density lipoprotein receptor-related protein 5) [receptor] destabilizes GSK3B/Axin/APC (complex) by relocalization.
  Evidence (PMID 11336703; Homo sapiens): Lrp-5, a close homolog of lrp-6 (hey et al., 1998), functions as a coreceptor for wnt proteins in mammalian cells and that it can transduce the canonical wnt signals, at least in part by binding and recruiting axin to membranes
- IGF1R (Insulin-like growth factor 1 receptor) [receptor] up-regulates the activity of IGF1R [receptor] by phosphorylation at Tyr980 (YASVNPEyFSAADVY), Tyr1346 (SFDERQPyAHMNGGR), Tyr1166 (DIYETDYyRKGGKGL), Tyr1161 (FGMTRDIyETDYYRK).
  Evidence (PMID 7493944; in vitro): The insulin-like growth factor type I (IGF-I) receptor can become tyrosine phosphorylated and enzymatically activated either in response to ligand or because of the activity of the Src tyrosine kinase. We mapped the sites of IGF-I receptor autophosphorylation to peptides representing three different receptor domains: tyrosines 943 and 950 in the juxtamembrane region; tyrosines 1131, 1135, and 1136 within the kinase domain; and tyrosine 1316 in the carboxyl-terminal domain.
  Evidence (PMID 8940173; in vitro): The insulin-like growth factor type I (IGF-I) receptor can become tyrosine phosphorylated and enzymatically activated either in response to ligand or because of the activity of the Src tyrosine kinaseWe mapped the sites of IGF-I receptor autophosphorylation to peptides representing three different receptor domains: tyrosines 943 and 950 in the juxtamembrane region; tyrosines 1131, 1135, and 1136 within the kinase domain; and tyrosine 1316 in the carboxyl-terminal domain.
  Evidence (PMID 7493944; Homo sapiens): Insulin and insulin-like growth factor (igf-i) receptors are heterotetrameric proteins consisting of two alpha-and two beta-subunits and members of the transmembrane tyrosine kinase receptors. Specific ligand binding to the receptor triggers a cascade of intracellular events, which begins with autophosphorylation of several tyrosine residues of the beta-subunit of the receptor.
- IGF1R [receptor] up-regulates IGF1R [receptor] by phosphorylation at Tyr1165 (RDIYETDyYRKGGKG), Tyr973 (RLGNGVLyASVNPEY).
  Evidence (PMID 7493944; Homo sapiens): Insulin and insulin-like growth factor (IGF-I) receptors are heterotetrameric proteins consisting of two alpha-and two beta-subunits and members of the transmembrane tyrosine kinase receptors. Specific ligand binding to the receptor triggers a cascade of intracellular events, which begins with autophosphorylation of several tyrosine residues of the beta-subunit of the receptor.
  Evidence (PMID 7493944; in vitro): The insulin-like growth factor type I (IGF-I) receptor can become tyrosine phosphorylated and enzymatically activated either in response to ligand or because of the activity of the Src tyrosine kinase. We mapped the sites of IGF-I receptor autophosphorylation to peptides representing three different receptor domains: tyrosines 943 and 950 in the juxtamembrane region; tyrosines 1131, 1135, and 1136 within the kinase domain; and tyrosine 1316 in the carboxyl-terminal domain.
- IGF1R [receptor] up-regulates IRS2 by phosphorylation.
  Evidence (PMID 10471495; Homo sapiens): Our results reveal that igf-1 receptors promote beta-cell development and survival through the irs-2 signalling pathway.
- TGFBR1 (TGF-beta receptor type-1) [receptor] up-regulates the activity of SMAD3 by phosphorylation at Ser425 (SIRCSSVs), Ser423 (SPSIRCSsVS).
  Evidence (PMID 19701891; Homo sapiens): The binding of TGF‐β1 to its receptor complex activates the intracellular kinase domain of TGF‐βRII, which leads to the phosphorylation and activation of Smad2, Smad3 and Smad4 as well as non‐Smad proteins (Smad‐independent pathway)
  Evidence (PMID 19458083; Mus musculus, Mv1Lu cell, C2C12 cell): A major event leading to Smad3 activation is the TGF-beta-induced, TbetaRI-mediated phosphorylation at two C-terminal serine residues, Ser-423 and Ser-425, which triggers dissociation of Smad3 from its receptors to form a complex with Smad4 and accumulate in the nucleus
  Evidence (PMID 19458083; Mus musculus, Mv1Lu cell, C2C12 cell): A major event leading to smad3 activation is the tgf-beta-induced, tbetari-mediated phosphorylation at two c-terminal serine residues, ser-423 and ser-425, which triggers dissociation of smad3 from its receptors to form a complex with smad4 and accumulate in the nucleus
- TGFBR1 [receptor] up-regulates ERK1/2 (protein family) (indirect).
  Evidence (PMID 26194464; Homo sapiens): TbRI phosphorylates not only the C-termini of R-Smads but also activates various protein kinases including mitogen-activated protein kinases (MAPKs): extracellular signal regulated kinase (ERK), c-Jun N-terminal kinase (JNK) and p38 MAPK (p38), which then phosphorylate the variable linker regions of R-Smad
- PIK3CA (Phosphatidylinositol 4,5-bisphosphate 3-kinase catalytic subunit alpha isoform) up-regulates Survival (phenotype) (indirect).
  Evidence (PMID 14665640; Chlorocebus aethiops, COS cell): Signal transduction pathways triggered by Tie2 have been extensively examined. Tyr-1101of Tie2 directly associates in a phosphotyrosine (pTyr)-dependent manner with the p85 regulatory subunit of phosphatidylinositol (PI) 3-kinase, which in turn activate PI 3-kinase, leading to cell motility and survival
- GRB2 (Growth factor receptor-bound protein 2) up-regulates the activity of SOS1 by relocalization.
  Evidence (PMID 23452850; Mus musculus, embryonic cell line; GRB2 associated guanine nucleotide exchange factor Sos activates Ras through the exchange of GDP for GTP): Interaction domains of sos1/grb2 are finely tuned for cooperative control of embryonic stem cell fate.
  Evidence (PMID 8479541; Homo sapiens; GRB2 associated guanine nucleotide exchange factor Sos activates Ras through the exchange of GDP for GTP): Furthermore, our results indicate that the interaction domains of sos1 and grb2 have evolved so as to bind ligands not with maximal strength but with specificities and affinities that maintain cooperativity. Grb2 binds and activates sos, which then activates ras, and this activates p110 independently of p85.
  Evidence (PMID 10570290; Homo sapiens, U-937 cell; GRB2 associated guanine nucleotide exchange factor Sos activates Ras through the exchange of GDP for GTP): Grb2 binds and activates sos, which then activates ras, and this activates p110 independently of p85.
- ATM (Serine-protein kinase ATM) acts, with unknown effect, on ATM by phosphorylation at Ser440 (SPLLMILsQLLPQQR).
  Evidence (PMID 10608806; in vitro): Putative ATM in vitro targets include p95/nibrin, Mre11, Brca1, Rad17, PTS, WRN, and ATM (S440) itself.
- ATM up-regulates the activity of ATM by phosphorylation at Ser367 (DTRSLEIsQSYTTTQ), Ser1981 (SLAFEEGsQSTTISS), Ser1893 (PANLDSEsEHFFRCC), Ser2996 (QECKRNLsDIDQSFN).
  Evidence (PMID 21149446; Homo sapiens): In human cells, the activation process involves autophosphorylation on three sites (ser367, ser1893, and ser1981) and acetylation on lys3016. We now describe the identification of a new atm phosphorylation site, thr(p)1885 and an additional autophosphorylation site, ser(p)2996, that is highly dna damage-inducible.
- ATM stabilizes TP53 [nuclear factor] by phosphorylation at Ser15 (PSVEPPLsQETFSDL), Ser20 (PLSQETFsDLWKLLP), Ser9 (EEPQSDPsVEPPLSQ), Ser46 (AMDDLMLsPDDIEQW).
  Evidence (PMID 17967874; Homo sapiens): In this study, we show that the increased interaction between B56gamma and p53 after DNA damage requires ATM-dependent phosphorylation of p53 at Ser15.
  Evidence (PMID 17967874; Homo sapiens, NCI-H1299 cell): The increased interaction between B56gamma and p53 after DNA damage requires ATM-dependent phosphorylation of p53 at Ser15.
  Evidence (PMID 15254178; Homo sapiens, HaCaT cell): Deltanp63 transcriptionally regulates atm to control p53 serine-15 phosphorylation. We next aimed to identify novel factors that control damage-induced p53 phosphorylation in a keratinocyte model system, and discovered that the epithelial stem cell marker _Np63_ is a novel ATM regulator that controls p53 Serine-15 phosphorylation through transcription of the ATM kinase.
  Evidence (PMID 20663147; Homo sapiens): Deltanp63 transcriptionally regulates atm to control p53 serine-15 phosphorylation.
  Evidence (PMID 15254178; Homo sapiens, U2-OS cell): Although the stabilization of p53 was apparently concordant with its phosphorylation on N-terminal serine residues in HFFF-2 cells, it did not require the phosphorylation of Ser15 or Ser20 by ATM, a cellular kinase known to phosphorylate and promote the stabilization of p53 in response to DNA damage.
  Evidence (PMID 20663147; Homo sapiens, HaCaT cell): DeltaNp63alpha depletion by RNAi reduces steady-state ATM mRNA and protein levels, and attenuates p53 Serine-15 phosphorylation. Conversely, ectopic expression of DeltaNp63alpha in p63-null tumour cells stimulates ATM transcription and p53 Serine-15 phosphorylation
  Evidence (PMID 17157788; Homo sapiens): Atm/atr are generally sensors of dna damage, but, together with the checkpoint kinases chk1 and chk2, they also function as response effectors by phosphorylation of key substrates, such as p53, brca1, and nbs1. In particular, p53 phosphorylation leads to protein accumulation and activation, which in turn promotes cell-cycle arrest or apoptosis.
  Evidence (PMID 11875057; Homo sapiens): In response to ionizing radiation (ir), atm, the gene product mutated in ataxia telangiectasia, stabilizes and activates p53 through phosphorylation of ser15 and (indirectly) ser20. Here we show that phosphorylation of p53 on ser46, a residue important for p53 apoptotic activity, as well as on ser9, in response to ir also is dependent on the atm protein kinase. one pathway involves the phosphorylation of p53 and its negative regulator mdm2 by ataxia telangiectasia mutated (atm) and chk2 causing p53 activation and stabilization.
- SMAD3 (SMAD family member 3) up-regulates the activity of LEF1 [nuclear factor] (indirect).
  Evidence (PMID 10890911; Homo sapiens, Hep-G2 cell): Coexpression of smad2 and smad4, smad3 alone, or smad3 and smad4 resulted in strong enhancement of lef1-dependent transcriptional activity
- SMAD3 represses the expression of MYC [nuclear factor] by transcriptional regulation.
  Evidence (PMID 14993291; Homo sapiens): Smad3 is required for both tgf-beta-induced repression of c-myc and subsequent growth arrest in keratinocytes
  Evidence (PMID 11689553; Homo sapiens): Down-regulation of c-Myc is a critical event for growth inhibition induced by transforming growth factor-β (TGF-β) and is frequently impaired in cancer cells. We determined a Smad-responsive element in the c-mycpromoter.
- SMAD3 up-regulates the activity of SMAD4 by binding.
  Evidence (PMID 9843571; Homo sapiens): TGF-² treatment initiates a kinase cascade that results in the phosphorylation of Smad3, followed by its heteromerization with Smad4 and subsequent translocation into the nucleus.
- SMAD3 represses the expression of BCL2 by transcriptional regulation (indirect).
  Evidence (PMID 16766264; Homo sapiens): This protection is conferred by Smad3's ability to promote apoptosis by repressing Bcl-2 transcription in vivo through a GC-rich element in the Bcl-2 promoter.
- SOS1 (Son of sevenless homolog 1) up-regulates KRAS as a guanine nucleotide exchange factor.
  Evidence (PMID 25624485; Homo sapiens; Ras proteins bind GDP/GTP and possess intrinsic GTPase activity.): Because the KRAS-GDP to KRAS-GTP transition catalyzed by the GEF, son of sevenless 1 (SOS1), represents the rate-limiting step for nucleotide exchange, disrupting the activating SOS1/KRAS protein interaction has also been the focus of drug development efforts
- IRS2 (Insulin receptor substrate 2) up-regulates the activity of PIK3CA by binding.
  Evidence (PMID 22810696; Homo sapiens): These results strongly suggest that the IGF2–IGF1R–IRS2 axis signals to PI3K in CRC and imply that therapeutic targeting of the pathway could act to block PI3K activity in this subset of patients.
- GSK3B/Axin/APC (complex: AXIN1, APC, GSK3B) down-regulates the activity of CTNNB1 by phosphorylation at Thr41 (GIHSGATtTAPSLSG), Ser37 (YLDSGIHsGATTTAP), Ser33 (QQQSYLDsGIHSGAT).
  Evidence (PMID 23151663; Homo sapiens): Beta-catenin phosphorylation in vivo is sequentially carried out by two distinct kinases, ckialfa and gsk-3. Ckialfa phosphorylation of s45 proceeds and is required for subsequent gsk-3 phosphorylation of t41, s37, and s33 one key substrate of gsk3 is the transcriptional co-activator beta catenin, whichis inactivated by gsk3 mediated phosphorylation and targeted for proteasomal degradation in unstimulated cells.
  Evidence (PMID 19303846; Homo sapiens, neuron, brain): GSK3β regulates β-catenin stability by phosphorylating serine and threonine residues (Ser33/37 and Thr41) important for targeting β-catenin for ubiquitin-dependent proteasomal degradation
  Evidence (PMID 11955436; Homo sapiens): Wnt regulation of beta-catenin degradation is essential for development and carcinogenesis. beta-catenin degradation is initiated upon amino-terminal serine/threonine phosphorylation, which is believed to be performed by glycogen synthase kinase-3 (GSK-3) in complex with tumor suppressor proteins Axin and adnomatous polyposis coli (APC).
  Evidence (PMID 16293724; Homo sapiens, colonic cancer cell): This leads to the inactivation and release of glycogen synthase kinase 3beta from its complex with axin, thereby relieving the inhibitory phosphorylation of beta-catenin and activating its signaling pathway.
  Evidence (PMID 16293724; Homo sapiens, colonic cancer cell): Because phosphorylation of β-catenin by GSK-3β leads to its rapid ubiquitination and subsequent degradation in the proteosome, inactivation of GSK-3β is often a prerequisite for stimulating the accumulation, nuclear translocation, and functional activity of β-catenin
- GSK3B/Axin/APC (complex) down-regulates CTNNB1 by binding.
  Evidence (PMID 22083140; Homo sapiens): The role of apc is less clear, but it clearly binds to both b-catenin and axin, and could shuttle b-catenin from the plasma membrane and nucleus to the cytoplasmic axin complex.
  Evidence (PMID 9482734; Chlorocebus aethiops, COS-7 cell): Axin, a negative regulator of the Wnt signaling pathway, forms a complex with GSK-3beta and beta-catenin and promotes GSK-3beta-dependent phosphorylation of beta-catenin
- ERK1/2 (protein family: MAPK3, MAPK1) up-regulates Survival (phenotype) (indirect).
  Evidence (PMID 11602185; Homo sapiens, monocyte, skeletal muscle): The GM-CSF promoted cell survival and proliferation correlated with MEK-1 dependent ERK1/2, Elk-1 and CREB phosphorylation and Egr-1, c-Fos expression as well as with increased STAT-5, AP-1, c-Myb and NF-kappaB DNA-binding.
  Evidence (PMID 15526160; Homo sapiens, mast cell): Numerous studies have implicated the critical importance of the Ras/Erk pathway in cell division and survival
- ERK1/2 (protein family) down-regulates the activity of SOS1 by phosphorylation at Ser1132 (TLPHGPRsASVSSIS), Ser1197 (KAYSPRYsISDRTSI), Ser1167 (ESAPAESsPSKIMSK).
  Evidence (PMID 8816480; Chlorocebus aethiops, COS cell): In this report, we describe the identification of five map kinase sites (s-1137, s-1167, s-1178, s-1193, and s-1197) on hsos1Replacing the MAP kinase phosphorylation sites with alanine residues results in an increase in the binding affinity of Grb2 to hSos1
  Evidence (PMID 20724475; Homo sapiens, lung, breast): ERK activation was sufficient for the SOS1 phosphorylation and resulting inhibition of EGF-induced Ras activation. This result also showed that SOS1 could be phosphorylated by ERK in the absence of association with EGFR at the plasma membrane, which is a phosphotyrosine-dependent process.
- ERK1/2 (protein family) down-regulates SOS1 by phosphorylation at Ser1178 (IMSKHLDsPPAIPPR), Ser1193 (QPTSKAYsPRYSISD).
  Evidence (PMID 20724475; Homo sapiens): ERK activation was sufficient for the SOS1 phosphorylation and resulting inhibition of EGF-induced Ras activation. This result also showed that SOS1 could be phosphorylated by ERK in the absence of association with EGFR at the plasma membrane, which is a phosphotyrosine-dependent process.
- ERK1/2 (protein family) stabilizes MYC [nuclear factor] by phosphorylation at Ser62 (LLPTPPLsPSRRSGL).
  Evidence (PMID 11018017; Rattus norvegicus, embryonic fibroblast): Phosphorylation of Ser 62 is required for Ras-induced stabilization of Myc, likely mediated through the action of ERK.
- ERK1/2 (protein family) up-regulates Proliferation (phenotype) (indirect).
  Evidence (PMID 20219869; Homo sapiens, skeletal muscle): ERK1/2 activation is a component of the pathway through which many mitogenic growth factors can stimulate cell proliferation
  Evidence (PMID 11602185; Homo sapiens, monocyte, skeletal muscle): The GM-CSF promoted cell survival and proliferation correlated with MEK-1 dependent ERK1/2, Elk-1 and CREB phosphorylation and Egr-1, c-Fos expression as well as with increased STAT-5, AP-1, c-Myb and NF-kappaB DNA-binding.
  Evidence (PMID 24743741; Homo sapiens): Activation of PDGFRα stimulates proliferation of PDGFRα(+) cells through PI3K-Akt and MEK2-MAPK signaling pathways, and aberrant accumulation of PDGFRα(+) cells was conspicuous in muscles of patients with both genetic and non-genetic muscle diseases.
  Evidence (PMID 20219869; Mus musculus): Furthermore, stimulation of myoblasts with CCL2, CCL3, or CCL4 was sufficient to induce phosphorylation and activation of ERK1/2. This outcome may be functionally important because ERK1/2 activation is a component of the pathway through which many mitogenic growth factors can stimulate cell proliferation.
  Evidence (PMID 19819937; Homo sapiens): In addition to the JAK2–STAT5 pathway, the Ras GTPase–extracellular signal-regulated kinase (Ras–ERK) pathway has also been implicated in signaling of IL-5 and is important for IL-5-dependent cell survival, proliferation and differentiation of eosinophils.
- ERK1/2 (protein family) stabilizes BCL2 by phosphorylation at Ser87 (AAAGPALsPVPPVVH), Thr56 (FSSQPGHtPHPAASR), Ser70 (RDPVARTsPLQTPAA), Thr74 (ARTSPLQtPAAPGAA).
  Evidence (PMID 10669763; Homo sapiens, HeLa cell): The results of this study reveal the following novel findings: destruction of the three putative MAP kinase sites at positions 56, 74, and 87 results in ubiquitination and subsequent degradation of the protein. Progressive inactivation of these MAP kinase sites revealed that Bcl-2 stability is mainly regulated by phosphorylation at Thr74 and Ser87, with Ser87 phosphorylation playing a predominant role. TNF-α or the MAP kinase-specific inhibitor PD98059 diminishes Ser87 phosphorylation of Bcl-2 in vivo, while activated ERK2 induces phosphorylation of Bcl-2 in vivo and in vitro.
  Evidence (PMID 10669763; Homo sapiens): The results of this study reveal the following novel findings: destruction of the three putative MAP kinase sites at positions 56, 74, and 87 results in ubiquitination and subsequent degradation of the protein. Progressive inactivation of these MAP kinase sites revealed that Bcl-2 stability is mainly regulated by phosphorylation at Thr74 and Ser87.
  Evidence (PMID 10677502; Chlorocebus aethiops, COS cell): Erk1 and erk2 directly phosphorylate bcl2 exclusively at ser-70.
- ERK1/2 (protein family) down-regulates the activity of MEK1/2 (protein family) by phosphorylation.
  Evidence (PMID 14993270; Chlorocebus aethiops, COS cell): We propose that activation of erk during adhesion creates a feedback system in which erk phosphorylates mek1 on t292, and this in turn blocks additional s298 phosphorylation in response to integrin signaling.
  Evidence (PMID 10567369; Homo sapiens, HEK-293 cell): An ERK2-binding site at the N terminus of MEK1 was reported to mediate their stable association. We examined the importance of this binding site in the feedback phosphorylation of mek1 on thr(292) and thr(386) by erk2
- ERK1/2 (protein family) up-regulates SMAD4 by phosphorylation at Thr277 (GSRTAPYtPNLPHHQ).
  Evidence (PMID 12801888; Homo sapiens): Our results suggest that map kinase can phosphorylate thr276 of smad4 and that phosphorylation can lead to enhanced tgf-beta-induced nuclear accumulation and, as a consequence, enhanced transcriptional activity of smad4.
- ERK1/2 (protein family) down-regulates BRAF by phosphorylation at Thr401 (STTGLSAtPPASLPG).
  Evidence (PMID 21135229; Homo sapiens): We show that b-raf is a calcineurin substrate;among calcineurin target residues on b-raf is t401, a site of negative feedback phosphorylation by erk1/2. Blocking calcineurin activity in _ cells prevents dephosphorylation of b-raf t401 and decreases b-raf and erk1/2 activities.
- TP53 (Cellular tumor antigen p53) [nuclear factor] down-regulates Proliferation (phenotype) (indirect).
  Evidence (PMID 7667317; Homo sapiens, fibroblast): P53 controls both the G2/M and the G1 cell cycle checkpoints and mediates reversible growth arrest in human fibroblasts
- TP53 [nuclear factor] up-regulates Apoptosis (phenotype) (indirect).
  Evidence (PMID 24212651; Homo sapiens): P53 is a nuclear transcription factor with a pro-apoptotic function
- TP53 [nuclear factor] down-regulates the activity of BCL2 by binding.
  Evidence (PMID 19007744; Homo sapiens; Cytosolic p53): Mechanistic insights into the mitochondrial function of wtp53 came when it was realized that mitochondrially translocated p53 interacts directly with members of the Bcl-2 family, which are central in governing the induction of mitochondrial outer membrane permeabilization. In response to stress, wtp53 interacts with and neutralizes the anti-apoptotic members Bcl-xL and Bcl-2. This interaction stimulates MOMP and subsequent apoptosis
- KRAS (GTPase KRas) up-regulates PIK3CA by binding.
  Evidence (PMID 21779497; Homo sapiens): Grb2 binds and activates sos, which then activates ras, and this activates p110 independently of p85./it was also described that ras interacts with pi3k in a direct manner./lysine residue 227 is essential for the interaction of ras with pi3k phosphatidylinositol 3-kinase (pi3k) is one of the main effector pathways of ras, regulating cell growth, cell cycle entry, cell survival, cytoskeleton reorganization, and metabolism.
- KRAS up-regulates the activity of BRAF by binding.
  Evidence (PMID 21779497; Homo sapiens): The raf family of proteins (raf-1, a-raf, and b-raf) is serine/threonine kinases that bind to the effector region of ras-gtp, thus inducing translocation of the protein to the plasma membrane. Once there, raf proteins are activated and phosphorylated by different protein kinases.
- BCL2 (Apoptosis regulator Bcl-2) down-regulates Apoptosis (phenotype) (indirect).
  Evidence (PMID 1286168; Homo sapiens): Bcl-2 functions to inhibit apoptosis in a variety of in vitro and in vivo experiments, suggesting interference with a central mechanism of apoptosis
- BRAF (Serine/threonine-protein kinase B-raf) up-regulates the quantity of TGFB1 [extracellular] by relocalization (indirect).
  Evidence (PMID 19861538; Homo sapiens): The BRAFV600E oncogene induces transforming growth factor beta secretion leading to sodium iodide symporter repression and increased malignancy in thyroid cancer. BRAF induces TGFβ secretion leading to NIS repression in a MEK-ERK–independent manner but cooperating with the MEK-ERK pathway to induce strong tumor invasion, two major traits acquired during PTC progression.
- BRAF up-regulates the activity of MEK1/2 (protein family) by phosphorylation.
  Evidence (PMID 8413257; in vitro): Raf-1 phosphorylation of MEK activated it, as judged by its ability to stimulate the phosphorylation of myelin basic protein by glutathione S-transferase-ERK1.
  Evidence (PMID 8131746; Mus musculus): Activation of mek family kinases requires phosphorylation of two conserved ser/thr residueserine residues 218 and 222 of human mek1 are the primary sites for phosphorylation by c-raf.
  Evidence (PMID 21900390; Homo sapiens): BRAFV600E has been shown to initiate thyroid follicular cell transformation. The BRAFV600E mutation disrupts the hydrophobic interaction, enabling the BRAF kinase to fold into a catalytically active formation, resulting in an almost 500-fold increase in kinase activity. Mutant BRAF can dimerize and activate MEK without Ras activation.
- BRAF up-regulates MEK1/2 (protein family) by phosphorylation.
  Evidence (PMID 8668348; Homo sapiens): We show that, consequently, b-raf interacts with mek-1 and mek-2 with a better affinity than does c-raf-1, thus strengthening the notion that b-raf is a stronger mek activator than c-raf-l.
- CTNNB1 (Catenin beta-1) up-regulates the activity of LEF1 [nuclear factor] by binding.
  Evidence (PMID 15735151; Homo sapiens, T-lymphocyte): Activated dvl binds and inhibits the phosphorylation of beta catenin by gsk3beta/alfa, blocking beta catenin degradation), so that beta catenin accumulates and translocates to the nucleus, where it interacts with the t cell specific factor (tcf)/lymphoid enhancer binding factor 1 (lef-1) transcription factor and induces the transcription of target genes such as c-jun, c-myc, and cyclin d1
  Evidence (PMID 23151663; Homo sapiens): Upon wnt activation, cytoplasmic beta-catenin is stabilized and enters the nucleus, where it associates with transcription factors, notably tcf (t cell factor) and lef (lymphoid enhancer-binding factor), to regulate the transcription of target genes. Thus beta-catenin regulates gene expression by direct interaction with transcription factors such as lef-1, providing a molecular mechanism for the transmission of signals, from cell-adhesion components or wnt protein to the nucleus.
  Evidence (PMID 21078818; Homo sapiens): Phosphorylated lrp5/6 leads to inhibition of the so-called beta-catenin destruction complex (which includes axin, gsk3, dvl, ck1, and the tumor suppressor adenomatous polyposis coli), resulting in the stabilization and translocation of beta-catenin in the nucleus, where it activates target genes through binding to tcf/lef transcription factors.
- CTNNB1 up-regulates Proliferation (phenotype) (indirect).
  Evidence (PMID 18697834; Homo sapiens): we showed that β-catenin, a key component of the canonical Wnt-signalling cascade, is present in quiescent satellite cells in the inactive form, but subsequently becomes activated following satellite-cell activation. This observation suggests that the proliferation initiated by the Wnt-signalling cascade does not have to rely on transcription of β-catenin, but rather on activation of this protein, which is already present within the quiescent satellite cells.
  Evidence (PMID 23645839; Homo sapiens): For example, prostaglandin E2 (PGE2), 1 of the major metabolites downstream of both COX-1 and COX-2, has been shown to activate β-catenin–dependent signaling in hematopoietic stem cells (HSCs) and promote HSC expansion
- CTNNB1 increases the expression of MYC [nuclear factor] by transcriptional regulation (indirect).
  Evidence (PMID 16510874; Homo sapiens): Beta-cat promotes h3k4 trimethylation at the c-myc gene in vivo. H3k4 trimethylation in vivo requires prior ubiquitination of h2b, and we find that ubiquitin is necessary for transcription initiation on chromatin but not nonchromatin templates in vitro.Chromatin Immunoprecipitation experiments reveal that beta-cat recruits pygopus, bcl-9/legless, and mll/set1-type complexes to the c-myc enhancertogether with the negative wnt regulators, apc, and betatrcp.
- SMAD4 (SMAD family member 4) up-regulates the activity of LEF1 [nuclear factor] (indirect).
  Evidence (PMID 10890911; Homo sapiens, Hep-G2 cell): Coexpression of smad2 and smad4, smad3 alone, or smad3 and smad4 resulted in strong enhancement of lef1-dependent transcriptional activity
- SMAD4 represses the expression of MYC [nuclear factor] by transcriptional regulation.
  Evidence (PMID 11689553; Homo sapiens): Down-regulation of c-Myc is a critical event for growth inhibition induced by transforming growth factor-β (TGF-β) and is frequently impaired in cancer cells. We determined a Smad-responsive element in the c-mycpromoter.
- MEK1/2 (protein family: MAP2K2, MAP2K1) up-regulates ERK1/2 (protein family) by phosphorylation.
  Evidence (PMID 11971971; Homo sapiens): Mapk1 is phosphorylated by map2k1/mek1 and map2k2/mek2 on thr-185 and tyr-187 in response to external stimuli like insulin or ngf. Both phosphorylations are required for activity.
- MEK1/2 (protein family) down-regulates MEK1/2 (protein family) (indirect).
  Evidence (PMID 18481201; Homo sapiens): Pd98059, a specific inhibitor of mek in addition, immunoblot and immunostaining analysis revealed that phosphorylation of erk was increased by treatment with sb203580;whereas pd98059 increased the phosphorylation of p38, which implies a seesaw-like balance between erk and p38 phosphorylation.
- MYC (Myc proto-oncogene protein) [nuclear factor] up-regulates Proliferation (phenotype) (indirect).
  Evidence (PMID 9552384; Homo sapiens): C-myc has emerged as one of the central regulators of mammalian cell proliferation.
  Evidence (PMID 21408055; Homo sapiens, skeletal muscle): We have demonstrated that following muscle damage, phosphorylated STAT3 (p-STAT3) in SCs increases early (within one hour), inducing downstream target genes (i.e. GP130 and SOCS3), which further regulate the increase in STAT3 production and response (as induced via IL-6), leading to increased cMyc expression, which drives cell proliferation
- LEF1 (Lymphoid enhancer-binding factor 1) [nuclear factor] up-regulates Survival (phenotype) (indirect).
  Evidence (PMID 17081971; Homo sapiens): The interaction of beta-catenin with the N terminus of tcf/lef transiently converts it into an activator, translating the Wnt signal into the transient transcription of Tcf target genes. The Wnt pathway has distinct transcriptional outputs, which are determined by the identity of the responding cell, and range from cell proliferation and survival to the terminal differentiation of postmitotic cells.
- LEF1 [nuclear factor] up-regulates Proliferation (phenotype) (indirect).
  Evidence (PMID 17081971; Homo sapiens): The interaction of beta-catenin with the N terminus of tcf/lef transiently converts it into an activator, translating the Wnt signal into the transient transcription of Tcf target genes. The Wnt pathway has distinct transcriptional outputs, which are determined by the identity of the responding cell, and range from cell proliferation and survival to the terminal differentiation of postmitotic cells.
- LEF1 [nuclear factor] increases the expression of MYC [nuclear factor] by transcriptional regulation (indirect).
  Evidence (PMID 19653274; Homo sapiens): Expression of Lef-1 FL, but not the newly identified Lef-1 Deltaexon VI, induced the expression of the cell cycle regulating proteins c-myc and cyclin D1 in cooperation with beta-catenin and it enhanced cell proliferation

Genes: APC, ATM, AXIN1, BCL2, BRAF, CTNNB1, ERBB2, GRB2, GSK3B, IGF1R, IGF2, IRS2, KRAS, LEF1, LRP5, MAP2K1, MAP2K2, MAPK1, MAPK3, MYC, PIK3CA, PTEN, SMAD3, SMAD4, SOS1, TGFB1, TGFBR1, TP53, WNT1